L-arginine degradation via ADI pathway in Salmonella choleraesuis (strain SC-B67)

Class: Amino-acid degradation

Sub-pathway: carbamoyl phosphate from L-arginine
Step 1 of 2: Arginine deiminase, gene arcA (SCH_4321), UniProt Q57GD5, EC 3.5.3.6
  L-arginine + H2O = L-citrulline + NH4(+) [RHEA:19597]
  Location: Cytoplasm
  Evidence for the pathway: by sequence model
